1-(1H-indol-3-yl)-3-(3H-indol-3-ylidene)propan-2-one
Homo sapiens, Comparative Toxicogenomics Database, MeSH C547593

Interactions in context:
- 1-(1H-indol-3-yl)-3-(3H-indol-3-ylidene)propan-2-one binds to and results in increased activity of AHR protein (PMID 19860415)
